CD63 (CD63 molecule)
Signalling relations curated in SPIKE. Organism: Homo sapiens.

- Interacts with: ITGB1 [PMID 16917503]; TSC1 (Y2H) [PMID 17355907]; TIMP1 [PMID 16917503]